Deregulated focal adhesion pathway in NSCLC cell lines
Label-Free Quantitative Proteomics and N-terminal Analysis of Human Metastatic Lung Cancer Cells. Hophil Min, et al. Mol Cells. 2014 Jun 30;37(6):457-466. PMC4086339, Fig. 5

Deregulated focal adhesion pathway in NSCLC cell lines. Key focal adhesion proteins underwent either up-regulation (shown by violet color) or down-regulation (blue color) in NCIH1755 cell line compared to NCI-H1703 cell line. CRKL was identified with novel N-terminal peptide in NCI-H1703 (blue lightning). Three proteins, ITGB, FAK, and ACTB, which are not identified in our data were shown by dash circle.

Automatic matches of the figure's words to Homo sapiens gene names (unchecked): CAV1, CRKL, FLNA, RHOA, ACTN4, FLNB, MAPK1, VCL, VASP, CAPN2, MYL12B, ACTB
